Relations of Homo sapiens POLA1 in Comparative Toxicogenomics Database, through Pathway Commons
Gene-to-gene relations here were derived automatically, often by joining two papers through a shared chemical. They need not mean that one gene acts on the other.

POLA1 has its expression controlled by INS [PMID 28628672].
POLA1 has its state changed by AQP7 [PMID 11972053, 32406909]; AQP9 [PMID 11972053, 19341753, 32406909]; AS3MT [PMID 28537708, 32406909]; CTSL [PMID 23968587, 32406909]; GSTO1 [PMID 16930657, 32406909]; PNP [PMID 12928150, 19248796, 32406909]; SLCO1B1 [PMID 16479312, 32406909].
POLA1 is affected by (-)-demecolcine [PMID 23649840]; 1-nitropyrene [PMID 19041380]; 14-Deoxy-11,12-didehydroandrographolide [PMID 22101062]; 17beta-estradiol [PMID 19167446]; 2-methylcholine [PMID 21179406]; 3-isobutyl-1-methyl-7H-xanthine [PMID 28628672]; 5-aza-2'-deoxycytidine [PMID 17630775]; 5-fluorouracil [PMID 19219653]; Copper [PMID 20971185]; Dasatinib [PMID 20579391]; Enterolactone [PMID 19167446]; FR900359 [PMID 37730182]; N(alpha)-methyl-L-tryptophan [PMID 31054353]; N-Nitrosopyrrolidine [PMID 32234424]; Resveratrol [PMID 15767336, 19167446, 23557933]; Vincristine [PMID 23649840]; aflatoxin B1 [PMID 20106945, 27153756]; aphidicolin [PMID 224865, 14975937]; aristolochic acid A [PMID 33212167]; arsenite(3-) [PMID 32406909]; atrazine [PMID 22378314, 31315571]; azathioprine [PMID 22623647]; benzo[a]pyrene [PMID 17942131, 19770486, 20064835, 20106945, 21632981, 26238291 and 3 more]; benzo[a]pyrene diol epoxide I [PMID 20382639]; bisphenol A [PMID 29275510, 30816183, 31601247, 34947998].
POLA1 is affected by bisphenol F [PMID 28628672]; cadmium atom [PMID 35301059]; cannabidiol [PMID 36519830]; carbamazepine [PMID 25979313]; chlorpromazine [PMID 15924885]; chromium(6+) [PMID 30690063]; cisplatin [PMID 27392435, 27594783]; cobalt dichloride [PMID 19320972]; coumestrol [PMID 19167446]; cyclosporin A [PMID 17942131, 20106945, 25562108]; dexamethasone [PMID 28628672]; diethylstilbestrol [PMID 15766595]; dioxygen [PMID 26516004]; geraniol [PMID 27683099]; indometacin [PMID 28628672]; ivermectin [PMID 32959892]; phenethyl isothiocyanate [PMID 26678675]; potassium chromate [PMID 22714537]; quercetin [PMID 15309432]; rotenone [PMID 18191903, 29955902]; urethane [PMID 28818685]; valproic acid [PMID 17963808, 25979313, 29154799].
POLA1 is in a complex with G3BP1.